Organism: Homo sapiens
Source: CORUM
Cell line: HEK293 cells
Purification: bioluminescence resonance energy transfer; coimmunoprecipitation; confocal microscopy
Reference: PMID 38211639

Subunits (2):
- GPER1 (G protein-coupled estrogen receptor 1): G-protein coupled estrogen receptor 1
- ADRB1 (adrenoceptor beta 1): Beta-1 adrenergic receptor

Complex: ADRB1-GPER1 complex
Both receptors (ADRB1, GPER1) contain PSD-95/Discs-large/ZO-1 homology (PDZ) motifs in their C-terminal tails through which they interact in the plasma membrane with membrane-associated guanylate kinase (MAGUK) scaffold proteins, and in turn protein kinase A anchoring protein (AKAP) 5. GPR30 constitutively and PDZ-dependently inhibits ADRB1-mediated cAMP production. GPR30 and ADRB1 reside in close proximity in a plasma membrane complex when transiently expressed in HEK293. MCF7 breast cancer cells express GPR30, ADRB1, MAGUKs, and AKAP5 in the plasma membrane, and co-immunoprecipitation revealed that these proteins exist in close proximity also under native conditions. Expression of GPR30 in MCF7 cells constitutively and PDZ-dependently inhibits ADRB1-mediated cAMP production. These results argue that GPR30 and ADRB1 form a PDZ-independent complex in MCF7 cells through which GPR30 constitutively and PDZ-dependently inhibits ADRB1 signaling via receptor interaction with MAGUKs and AKAP5 (PMID: 38211639).
Synonyms: ADRB1-GPR30 complex
Functions: G protein-coupled receptor signaling pathway; estrogen receptor signaling pathway; adrenergic receptor signaling pathway; regulation of adenylate cyclase-inhibiting adrenergic receptor signaling pathway
Disease: G protein-coupled receptor 30 (GPR30), also named G protein-coupled estrogen receptor (GPER), and the beta1-adrenergic receptor (beta1AR) are G protein-coupled receptors (GPCR) that are implicated in breast cancer progression (PMID: 38211639).
